Extracellular exchange in Homo sapiens
Subsystem of RECON1, a genome-scale metabolic model of Homo sapiens. It holds 404 reactions.

Boundary reactions, extracellular space, both ways: 10-formyltetrahydrofolate-[Glu](5); 10-formyltetrahydrofolate-[Glu](6); 10-formyltetrahydrofolate-[Glu](7); 10-Formyltetrahydrofolate; Fatty acid 11-cis-retinol; 13-cis-retinoyl glucuronide; 1 acyl phosphoglycerol; 1 Methylnicotinamide; 24R,25-Dihyoxyvitamin D2; 24R,25-Dihydroxyvitamin D3; 2,4 dihydroxy nitrophenol; 25-Hydroxyvitamin D2; 25-Hydroxyvitamin D3; 2 Hydroxybutyrate; 2-Methylcitrate; 3,4-Dihydroxyphenylethyleneglycol; 3,4-Dihydroxy-L-phenylalanine; 3',5'-Cyclic GMP; D-3-Amino-isobutanoate; L-3-Amino-isobutanoate; 3-Methylimidazoleacetic acid; 4-Aminobutanoate; 4hdebrisoquine c; 4-Hydroxyphenylacetate; 4mtolbutamide c; 4-Nitrophenol; 4-Nitrophenyl sulfate; 4-Pyridoxate; 5alpha-Dihydrotestosterone; 5alpha-Dihydrotestosterone glucuronide; 5alpha-Dihydrotestosterone sulfate; Pentaglutamyl folate (DHF); 5-Formyltetrahydrofolate; 5homeprazole c; 5-Hydroxy-L-tryptophan; 5-Methyltetrahydrofolate; Pentaglutamyl folate (THF); Haxglutamyl folate (DHF); 6 beta hydroxy testosterone; Hexaglutamyl folate (THF); Heptaglutamyl folate (DHF); Heptaglutamyl folate (THF); Fatty acid 9-cis-retinol; Clupanodonic acid; L Cystine; R total 2 position; R total 3 position; Rtotal c; Tyr-194 of apo-glycogenin protein (primer for glycogen synthesis); L Arabinitol; Acetate; Acetoacetate; Acetaldehyde; Acetone; Type IIIA glycolipid; Type IIIAb; N-Acetyl-D-glucosamine; Acetylcholine; Sialyl (1,3) sialyl (2,6) galactosylgloboside (homo sapiens); Sialyl (2,3) sialyl (2,6) galactosylgloboside (homo sapiens); 3',8'-LD1; Disialyl galactosylgloboside (homo sapiens); VI3NeuAc-nLc6Cer; Adenine; Adenosine; ADP; ADPribose 2'-phosphate; ADPribose; Adrenic acid; Adrenaline; Aflatoxin c; Etiocholan-3alpha-ol-17-one 3-glucuronide; 1-alkyl 2-lysoglycerol 3-phosphocholine; 2-Oxoglutarate; Beta-Alanine; D-Alanine; L-Alanine; Aldstrn c; AMP; Andrstrn c; Androsterone glucuronide; Antipyrene c; Alpha-Pinene-oxide; (+)-alpha-Pinene; 20alpha-Hydroxyprogesterone; Aquacob(III)alamin; L-Arabinose; Arachidic acid; Arachidonic acid; L-Arginine; L-Ascorbate; L-Asparagine; D-Aspartate; L-Aspartate; CAMP; Beta-Carotene; (-)-trans-carveol; Calcitroic acid (D3); Cys Gly; Choline; Cholate c; Chsterol c; Chtn c; Citrate; Chloride; CMP; CO2; Carbon monoxide; Coumarin; 2H-1-Benzopyran-2-one; Creatine cytosol; Ceramide 1-phosphate; L-Carnitine; Cervonic acid, C22:6 n-3; Cytosine; Chondroitin sulfate A (GalNAc4S-GlcA) proteoglycan; Chondroitin sulfate B / dermatan sulfate (IdoA2S-GalNAc4S) proteoglycan; Chondroitin sulfate C (GalNAc6S-GlcA) proteoglycan; Chondroitin sulfate D (GlcNAc6S-GlcA2S) proteoglycan; Chondroitin sulfate E (GalNAc4,6diS-GlcA) proteoglycan; Hydrogen cyanide; L-Cysteine; Cytidine; Deoxyadenosine; 5'-Deoxyadenosine; Diacylglycerol (homo sapiens); Docosa-4,7,10,13,16-pentaenoic acid (n-6); Deoxycytidine; Debrisoquine c; Chenodeoxyglycocholate; Deoxyguanosine; Dehydroascorbate; Dehydroepiandrosterone sulfate; 7,8-Dihydrofolate; Digalactosylceramidesulfate; Deoxyinosine; Dihomo-gamma-linolenic acid (n-6); Dmantipyrine c; 2,6 dimethylheptanoyl carnitine; Dopamine; Dopamine 3-O-sulfate; Deoxyribose; ATP; Alpha-Tocopherol; Alpha-Tocotrienol; (R)-3-Hydroxybutanoate; Bilirubin beta-diglucuronide; Bilirubin monoglucuronide; Bilirubin cytosol; Biocyt c; Biotin.
Boundary reactions, extracellular space, both ways: Butyrate (n-C4:0); Beta-Tocopherol; Benzoate; Calcium; (Gal)6 (Glc)1 (GlcNAc)3 (LFuc)2 (Cer)1; Gal-Gal-Gal-Gal-Gal-Glc-Cer (homo sapiens); D-Glucosamine; Globoside (homo sapiens); Glycocholate; Deoxyuridine; 8,9 epxoy aflatoxin B1; Ebastine c; Hydroxylated ebastine; Eicosatetranoic acid; Elaidic acid; 17beta-estradiol 3-glucosiduronic acid; 16-Glucuronide-estriol; Estrone 3-glucosiduronic acid; Estrone 3-sulfate; GD1beta (homo sapiens); GD1c (homo sapiens); Ethanol; Fe2+; Iron (Fe3+); Glycochenodeoxycholate; GDP; D-Glucose; L-Glutamine; L-Glutamate; Folate; Formate; D-Fructose; III3Fuc-nLc6Cer; 5 L Glutamyl L alanine; Lea glycolipid; L-Fucose; (Gal)2 (GalNAc)1 (Glc)1 (GlcNAc)1 (LFuc)2 (Cer)1; IV3-a-NeuAc,III3-a-Fuc-nLc4Cer; IV3-a-Neu5Ac,III4-a-Fuc-Lc4Cer; Glycine; Glycine betaine; Glycerol; (S)-Glycerate; Glycogen, structure 2 (glycogenin-1,6-{7[1,4-Glc], 4[1,4-Glc]}); Ley glycolipid; V3Fuc,III3Fuc-nLc6Cer; (Gal)4 (Glc)1 (GlcNAc)3 (LFuc)3 (Cer)1; Glycogen, structure 4 (glycogenin-1,6-{2[1,4-Glc], [1,4-Glc]}); Glycogen, structure 5 (glycogenin-2[1,4-Glc]); GMP; (Gal)3 (Glc)1 (GlcNAc)2 (LFuc)3 (Cer)1; Leb glycolipid; Lacto-N-fucopentaosyl III ceramide; (Gal)3 (Glc)1 (GlcNAc)1 (LFuc)2 (Cer)1; GP1c (homo sapiens); GP1c alpha (homo sapiens); GQ1b (homo sapiens); GQ1balpha (homo sapiens); Guanosine; GT1a (homo sapiens); Oxidized glutathione; Fucosyl galactosylgloboside (homo sapiens); D-Galactose; Gal-GlcNAc-Gal globoside (homo sapiens); (Gal)3 (Glc)1 (GlcNAc)1 (LFuc)1 (Cer)1; (Gal)4 (Glc)1 (GlcNAc)2 (LFuc)1 (Cer)1; Reduced glutathione; GTP; Guanine; Hydrogen peroxide; L-Methionine; H2O; H+; Methylglyoxal; N-Acetyl-beta-D-glucosaminyl-1,2-alpha-D-mannosyl-1,3-(N-acetyl-beta-D-glucosaminyl-1,2-alpha-D-mannosyl-1,6)-(N-acetyl-beta-D-glucosaminyl-1,4)-beta-D-mannosyl-1,4-N-acetyl-beta-D-glucosaminyl-R; Sodium; Hyaluronan; Hyaluronan biosynthesis, precursor 1; Nicotinate; Nicotinamide adenine dinucleotide; Bicarbonate; Umbelliferone; 7-Hydroxy-2H-1-Benzopyran-2-one; Hexadecanoate (n-C16:0); Nicotinamide adenine dinucleotide phosphate; Hexadecenoate (n-C16:1); Nicotinamide; Ammonium; Nifedipine c; Nitric oxide; Naphthalene; Norepinephrine; Sulfate derivative of norepinephrine; Nervonic acid; 4,17 dihydroxy estradiol; Hexacosanoate n C260; L-Histidine; Histamine extracellular; L-Homoserine; Heptadecanoate C170; Heparan sulfate proteoglycan; Hydroxylated taxol; O2; Superoxide anion; 9-O-Acetylated GD3 (homo sapiens); 9-O-Acetylated GT3 (homo sapiens); Hypoxanthine; I c; IDP; L-Isoleucine; Octadecanoate (n-C18:0); Octadecenoate (n-C18:1); Octanoate (n-C8:0); Hydroxide ion; IMP; Omeprazole c; Naphthalene epoxide; Ornithine; Myo-Inositol; Inosine; Potassium; Keratan sulfate I; Keratan sulfate I, degradation product 1; Keratan sulfate II (core 2-linked); Keratan sulfate II (core 4-linked); Oxalate; 1-alkyl 2-acteylglycerol 3-phosphocholine (homo sapiens); Phosphatidylcholine (homo sapiens); Phosphatidylethanolamine (homo sapiens); Peptidyl-L-lysine; Perillyl alcohol; Phosphatidylglycerol (homo sapiens); D-Lactate; L-Lactate; L-Phenylalanine; Lactose; L-Leucine; Leukotriene C4 ER; Lignoceric acid; Alpha-N-Phenylacetyl-L-glutamine; Protoheme; Phylloquinone; Phytanic acid; Limnen c; Phosphate; (R)-Pantothenate; Lipoate; Linoelaidic acid (all trans C18:2); Propionate (n-C3:0); D-Proline; Linoleic acid (all cis C18:2) n-6.
Boundary reactions, extracellular space, both ways: Alpha-Linolenic acid, C18:3, n-3; Gamma-linolenic acid; L-Proline; Prostaglandin D2; Prostaglandin E1; Prostaglandin E2; Prostaglandin F2alpha; Lysophosphatidylcholine (homo sapiens); L-Lysine; Monoacylglycerol 2 (homo sapiens); Maltose; Phosphatidylserine (homo sapiens); Maltotriose; Pentadecanoate C150; D-Mannose; Methanol; Pyridoxamine; Pyridoxal; Pyridoxine; Metanephrine; 3-mercaptolactate-cysteine disulfide; Pyruvate; Ribitol; Fatty acid retinol; D-Tagatose; 9-cis-retinol; All-trans-Retinol; 11-cis-Retinol; Taurine; Paclitaxel; Retinoate; Retinoyl glucuronide; All-trans-Retinyl palmitate; Taurocholic acid; Thiocyanate; Taurochenodeoxycholate; Tetracosahexaenoic acid, n-3; Tetracosapentaenoic acid, n-3; Tetracosapentaenoic acid, n-6; D-Ribose; Riboflavin; PA6; De-Fuc form of PA6; Tetracosatetraenoic acid n-6; 5,6,7,8-Tetrahydrofolate; Thiamin; Sarcosine; Selenate; D-Serine; Thiamin monophosphate; L-Serine; Thiamin triphosphate; L-Threonine; Thymine; Sl L c; Sulfate; Sphingosylphosphorylcholine (homo sapiens); Sphinganine 1 phosphate; Thymidine; L-Thyroxine; Sphingosine 1-phosphate; Serotonin; Starch, structure 1 (1,6-{7[1,4-Glc], 4[1,4-Glc]}); Timnodonic acid C20:5, n-3; Tolbutamide c; Starch, structure 2 (1,6-{2[1,4-Glc], [1,4-Glc]}); Trehalose; Stearidonic acid C18:4, n-3; Succinate; Sucrose; Triacylglycerol (homo sapiens); Triiodothyronine; Triiodothyronine sulfate; L-Tryptophan; Testosterone 3-glucosiduronic acid; Tststerones c; Thiosulfate; Tetradecanoate (n-C14:0); Thromboxane A2; Tyramine O-sulfate; L-Tyrosine; UDP; UMP; Uracil; Urate; Urea; Uridine; UTP; Vaccenic acid; L-Valine; Vitamin D2; ergocalciferol; Calciol; (+)-Vitamin D3; Omega hydroxy dodecanoate (n-C12:0); Omega hydroxy hexadecanoate (n-C16:0); W hydroxy testosterone; 19-Hydroxytestosterone; Omega hydroxy tetradecanoate (n-C14:0); Cholesterol ester (from FULLR2); Cholesterol ester; 7-alpha,24(S)-Dihydroxycholesterol; 7-alpha,25-Dihydroxycholesterol; 7-alpha,27-Dihydroxycholesterol; D-Xylose; Xylitol; Gamma-Tocopherol.